A biochemical reaction

## Equation
4-Hydroxy-3-methoxy-benzaldehyde + 4-Aminobutanoate <=> Vanillylamine + Succinate semialdehyde

## Substrate-product pairs
4-Hydroxy-3-methoxy-benzaldehyde / Vanillylamine (RC00048)
Succinate semialdehyde / 4-Aminobutanoate (RC00062)

## Pathways
Phenylalanine metabolism (map00360)
Metabolic pathways (map01100)
Biosynthesis of secondary metabolites (map01110)

## Modules
Capsaicin biosynthesis, L-Phenylalanine => Capsaicin (M00350)

Name of this reaction: vanillylamine:succinate-semialdehyde aminotransferase
KEGG reaction R08461
